Regulator: SAE1/SAE2 complex
Type: complex
Organism: Homo sapiens
Identifier: SIGNOR-C294
Members: SAE1, UBA2

Targets:
- SAE1/SAE2 complex (complex) up-regulates the activity of MBD4 by sumoylation at Lys215, Lys377, Lys137. PMID 31476572
- SAE1/SAE2 complex (complex) down-regulates the activity of FOS by sumoylation at Lys265; target in AP1. PMID 16055711
- SAE1/SAE2 complex (complex) down-regulates the activity of JUN by sumoylation at Lys254, Lys226; target in AP1. PMID 16055711